Organism: Homo sapiens

Regulation collected from pathway and interaction resources:
1. AR (Androgen receptor) regulates transcription of [this gene product] [HTRIdb; PMID 20610535]
2. FOXP3 (Forkhead box protein P3) regulates transcription of [this gene product] [HTRIdb; PMID 20554955]

Intercellular roles and location: extracellular, intracellular, receptor, transmembrane, transmembrane predicted

Target: KMO
Identifier: O15229
Protein name: Kynurenine 3-monooxygenase